# Anxa6
Organism: Mus musculus
Protein name: Annexin A6

Ligands in cell-cell communication lists:
Gmfb (Glia maturation factor beta): listed by NicheNet v1; predicted
Nampt (Nicotinamide phosphoribosyltransferase): listed by NicheNet v1; predicted